Pyrimidine Metabolism in Pseudomonas putida KT2440
Subsystem of iJN1463, a genome-scale metabolic model of Pseudomonas putida KT2440. It holds 50 reactions and 31 genes.

1. Carbamoyl-phosphate synthase (glutamine-hydrolysing), EC 6.3.5.5
   2 ATP + L-Glutamine + H2O + Bicarbonate -> 2 ADP + Carbamoyl phosphate + L-Glutamate + 2 H+ + Phosphate  (cytosol)
   Genes: carB and carA

2. Aspartate carbamoyltransferase, EC 2.1.3.2
   L-Aspartate + Carbamoyl phosphate -> N-Carbamoyl-L-aspartate + H+ + Phosphate  (cytosol)
   Genes: pyrB and pyrC'

3. Dihydroorotase, EC 3.5.2.3
   (S)-Dihydroorotate + H2O <-> N-Carbamoyl-L-aspartate + H+  (cytosol)
   Genes: pyrC

4. Cytidylate kinase (CMP), EC 2.7.4.25, 2.7.4.14
   ATP + CMP <-> ADP + CDP  (cytosol)
   Genes: cmk

5. Nucleoside-diphosphate kinase (ATP:CDP), EC 2.7.4.6
   ATP + CDP <-> ADP + CTP  (cytosol)
   Genes: ndk or adk

6. Nucleoside triphosphate pyrophosphorylase (ctp), EC 3.6.1.8, 3.6.1.9, 3.6.1.65
   CTP + H2O -> CMP + H+ + Diphosphate  (cytosol)
   Genes: mazG

7. DCTP deaminase, EC 3.5.4.13
   CTP + H2O + H+ -> Ammonium + UTP  (cytosol)
   Genes: dcd

8. CTP synthase (glutamine), EC 6.3.4.2
   ATP + L-Glutamine + H2O + UTP -> ADP + CTP + L-Glutamate + 2 H+ + Phosphate  (cytosol)
   Genes: pyrG

9. Nucleoside-diphosphate kinase (ATP:UDP), EC 2.7.4.6
   ATP + UDP <-> ADP + UTP  (cytosol)
   Genes: ndk or adk

10. Nucleoside triphosphate pyrophosphorylase (utp), EC 3.6.1.8, 3.6.1.9
   H2O + UTP -> H+ + Diphosphate + UMP  (cytosol)
   Genes: mazG or maf

11. 5'-nucleotidase (UMP), EC 3.1.3.5
   H2O + UMP -> Phosphate + Uridine  (cytosol)
   Genes: surE

12. Pyrimidine-nucleoside phosphorylase (uracil), EC 2.4.2.3, 2.4.2.2
   Phosphate + Uridine <-> Alpha-D-Ribose 1-phosphate + Uracil  (cytosol)

13. Uracil phosphoribosyltransferase, EC 2.4.2.9
   5-Phospho-alpha-D-ribose 1-diphosphate + Uracil -> Diphosphate + UMP  (cytosol)
   Genes: upp or pyrR

14. UMP kinase, EC 2.7.4.4, 2.7.4.22, 2.7.4.14
   ATP + UMP <-> ADP + UDP  (cytosol)
   Genes: cmk or pyrH

15. Uridine hydrolase, EC 3.2.2.3
   H2O + Uridine -> D-Ribose + Uracil  (cytosol)
   Genes: Nuh

16. CTP synthase  NH3, EC 6.3.4.2
   ATP + Ammonium + UTP -> ADP + CTP + 2 H+ + Phosphate  (cytosol)
   Genes: pyrG

17. Ribonucleoside-diphosphate reductase (CDP), EC 1.17.4.1
   CDP + Reduced thioredoxin -> DCDP + H2O + Oxidized thioredoxin  (cytosol)
   Genes: ((nrdB and nrdA) and trxA) or ((nrdB and nrdA) and trx) or ((nrdB and nrdA) and trxC)

18. Cytidylate kinase (dCMP), EC 2.7.4.13, 2.7.4.14, 2.7.4.25
   ATP + DCMP <-> ADP + DCDP  (cytosol)
   Genes: cmk

19. Nucleoside-diphosphate kinase (ATP:dCDP), EC 2.7.4.6
   ATP + DCDP <-> ADP + DCTP  (cytosol)
   Genes: ndk or adk

20. Nucleoside triphosphate pyrophosphorylase (dctp), EC 3.6.1.9, 3.6.1.12, 3.6.1.65
   DCTP + H2O -> DCMP + H+ + Diphosphate  (cytosol)
   Genes: mazG

21. 5'-nucleotidase (dCMP), EC 3.1.3.5, 3.1.3.89
   DCMP + H2O -> Deoxycytidine + Phosphate  (cytosol)
   Genes: surE

22. DCTP deaminase, EC 3.5.4.13
   DCTP + H2O + H+ -> DUTP + Ammonium  (cytosol)
   Genes: dcd

23. Nucleoside-diphosphate kinase (ATP:dUDP), EC 2.7.4.6
   ATP + DUDP <-> ADP + DUTP  (cytosol)
   Genes: ndk or adk

24. DUTP diphosphatase, EC 3.6.1.-, 3.6.1.23, 3.6.1.9
   DUTP + H2O -> DUMP + H+ + Diphosphate  (cytosol)
   Genes: dut

25. 5'-nucleotidase (dUMP), EC 3.1.3.5, 3.1.3.89
   DUMP + H2O -> Deoxyuridine + Phosphate  (cytosol)
   Genes: surE

26. Thymidylate synthase, EC 2.1.1.45
   DUMP + 5,10-Methylenetetrahydrofolate -> 7,8-Dihydrofolate + DTMP  (cytosol)
   Genes: thyA

27. 5'-nucleotidase (dTMP), EC 3.1.3.35, 3.1.3.89, 3.1.3.5
   DTMP + H2O -> Phosphate + Thymidine  (cytosol)
   Genes: surE

28. DTMP kinase, EC 2.7.4.13, 2.7.4.12, 2.7.4.9
   ATP + DTMP <-> ADP + DTDP  (cytosol)

29. Nucleoside-diphosphate kinase (ATP:dTDP), EC 2.7.4.6
   ATP + DTDP <-> ADP + DTTP  (cytosol)
   Genes: ndk or adk

30. Nucleoside triphosphate pyrophosphorylase (dttp), EC 3.6.1.19, 3.6.1.9
   DTTP + H2O -> DTMP + H+ + Diphosphate  (cytosol)
   Genes: mazG or maf

31. Uridylate kinase (dUMP), EC 2.7.4.13, 2.7.4.4, 2.7.4.9
   ATP + DUMP <-> ADP + DUDP  (cytosol)
   Genes: pyrH

32. Nucleoside-diphosphatase (dUDP), EC 3.6.1.23
   DUDP + H2O -> DUMP + H+ + Phosphate  (cytosol)
   Genes: dut

33. Thioredoxin reductase (NADPH), EC 1.8.1.9, 1.6.4.5
   H+ + NADPH + Oxidized thioredoxin -> NADP+ + Reduced thioredoxin  (cytosol)
   Genes: (trxA and (trxB and trxB)) or trx or (trxB and trxC)

34. Ribonucleoside-diphosphate reductase (UDP), EC 1.17.4.1
   Reduced thioredoxin + UDP -> DUDP + H2O + Oxidized thioredoxin  (cytosol)
   Genes: ((nrdB and nrdA) and trxA) or ((nrdB and nrdA) and trx) or ((nrdB and nrdA) and trxC)

35. Dihydoorotic acid dehydrogenase (quinone8)
   (S)-Dihydroorotate + Ubiquinone-8 -> Orotate + Ubiquinol-8  (cytosol)
   Genes: pyrD

36. Orotate phosphoribosyltransferase, EC 2.4.2.10
   Orotidine 5'-phosphate + Diphosphate <-> Orotate + 5-Phospho-alpha-D-ribose 1-diphosphate  (cytosol)
   Genes: pyrE

37. Fumarate dependent DHORD, EC 1.3.98.1
   (S)-Dihydroorotate + Fumarate -> Orotate + Succinate  (cytosol)
   Genes: pyrD

38. 5'-nucleotidase (dIMP)
   DIMP C10H12N4O7P + H2O -> Deoxyinosine + Phosphate  (cytosol)
   Genes: surE

39. 5'-nucleotidase (dIMP) (periplasm)
   DIMP C10H12N4O7P + H2O -> Deoxyinosine + Phosphate  (periplasm)
   Genes: ushA

40. 5'-nucleotidase (dUMP), EC 3.1.3.5, 3.1.3.89
   DUMP + H2O -> Deoxyuridine + Phosphate  (periplasm)
   Genes: ushA

41. 5'-nucleotidase (UMP), EC 3.1.3.5
   H2O + UMP -> Phosphate + Uridine  (periplasm)
   Genes: ushA

42. 5'-nucleotidase (dCMP), EC 3.1.3.5, 3.1.3.89
   DCMP + H2O -> Deoxycytidine + Phosphate  (periplasm)
   Genes: ushA

43. 5'-nucleotidase (CMP), EC 3.1.3.5, 3.1.3.91
   CMP + H2O -> Cytidine + Phosphate  (cytosol)
   Genes: surE

44. Cytidine hydrolase, EC 3.2.2.3, 3.2.2.8
   Cytidine + H2O -> Cytosine + D-Ribose  (cytosol)
   Genes: Nuh

45. Cytosine deaminase, EC 3.5.4.1
   Cytosine + H2O + H+ -> Ammonium + Uracil  (cytosol)
   Genes: codA

46. 5'-nucleotidase (CMP), EC 3.1.3.5, 3.1.3.91
   CMP + H2O -> Cytidine + Phosphate  (periplasm)
   Genes: ushA

47. 5'-nucleotidase (dTMP), EC 3.1.3.35, 3.1.3.89, 3.1.3.5
   DTMP + H2O -> Phosphate + Thymidine  (periplasm)
   Genes: ushA

48. Nucleoside triphosphate pyrophosphorylase (atp), EC 3.6.1.8, 3.6.1.9
   ATP + H2O -> AMP + H+ + Diphosphate  (cytosol)
   Genes: mazG

49. Orotidine-5'-phosphate decarboxylase, EC 4.1.1.23
   H+ + Orotidine 5'-phosphate -> CO2 + UMP  (cytosol)
   Genes: pyrF

50. DATP amine hydrolysis (spontaneous)
   DATP + H2O + H+ -> DITP(4-) + Ammonium  (cytosol)
   Genes: PP_s0001